Organism: Streptococcus agalactiae 2603V/R
Source: RegPrecise 3
Regulator type: RNA regulatory element
Size: 1 genes in 1 operons
Method: comparative genomics reconstruction; positions are relative to the first gene's start codon

Regulated operons:
- rpsO. Element: TTCTTGGTTTTAGGA... at -61 (score 24.1). Genes: rpsO (SAG0202): SSU ribosomal protein S15p (S13e).

Regulon: S15 regulon
Biological process: Ribosome biogenesis
Regulator family: RF00114
Regulog: S15 - Streptococcaceae
